Reaction: Biomass: total [side 1] = Biomass: total [side 2]
Mass and charge balanced. Transport between compartments.
Compounds:
- Biomass: total (MNXM1092605; biggM:biomass)

The same reaction in each source database:
- BiGG: Biomass: total [model boundary] = Biomass: total [cytosol]

Names: Demand biomass

Source identifiers: BiGG DM_biomass_c
MetaNetX MNXR155902
